NSUN4 (Homo sapiens): relations recorded in Comparative Toxicogenomics Database

NSUN4 is affected by 2-methylcholine [PMID 21179406]; 4,4'-sulfonyldiphenol [PMID 31601247]; Arsenic [PMID 25304211]; FR900359 [PMID 37730182]; N(alpha)-methyl-L-tryptophan [PMID 31054353]; benzo[a]pyrene [PMID 27901495]; cadmium atom [PMID 35301059]; doxorubicin [PMID 29803840]; hydralazine [PMID 17183730]; ivermectin [PMID 32959892]; nickel atom [PMID 24768652, 25583101]; ribonucleotide; theophylline [PMID 18951874]; valproic acid [PMID 17183730, 29154799].